Candidate Homo sapiens genes, from OCR of the figure and alias matching: CYP2B6, CYP3A4, FMO3, CYP2C9, CYP2D6, FMO1, CYP2C19, SULT1A1, CYP1A2, CYP3A5

Caption: Metabolism pathway of tamoxifen and its interaction with estrogen receptors.Copyright © 2009. Nature Publishing Group. Adapted and reprinted with permission; Hoskins JM, Carey LA, McLeod HL. CYP2D6 and tamoxifen: DNA matters in breast cancer. Nat Rev Cancer 2009;9:576–586.Abbreviations: CYP, cytochrome P450; ER, estrogen receptor; FMO, flavin-containing monooxygenases; SULT1A1, sulphotransferase 1A1; UGT, uridine diphosphate glucuronosyltransferase.
Paper: Pharmacogenomics of drug metabolizing enzymes and transporters: implications for cancer therapy. Jing Li, et al. Pharmgenomics Pers Med. 2011;4:11-33. PMC3513217, Figure 3
Pathway figure: Metabolism pathway of tamoxifen and its interaction with estrogen receptors.Copyright © 2009
